One subsystem of iAM_Pv461, a genome-scale metabolic model of Plasmodium vivax Sal-1: 3 reactions and 3 genes.
The model file names no subsystems; reactions are grouped by the subsystem or pathway that their identifiers have in BiGG, VMH, KEGG or MetaCyc, so a group may be only a fragment of its pathway.

1. GDP-L-fucose synthase, EC 1.1.1.271
   GDP-4-dehydro-6-deoxy-D-mannose + H+ + NADPH → GDP-L-fucose + NADP+  (cytosol)
   Genes: PVX_094915
   Rhea 18888, 18885; KEGG R05692; MetaNetX MNXR100108

2. Mannose 1 phosphate guanylyltransferase, EC 2.7.7.13
   GTP + H+ + D-Mannose 1-phosphate → GDP-D-mannose + Diphosphate  (cytosol)
   Genes: PVX_085435
   Rhea 15230, 15232; KEGG R00885; MetaNetX MNXR101375

3. Aldehyde Reductase, EC 1.1.1.21
   D-Glucose + H+ + NADH → NAD+ + D-Sorbitol  (cytosol)
   Genes: PVX_115190
   MetaNetX MNXR103511

Genes: PVX_094915, PVX_085435, PVX_115190

Subsystem: Fructose and mannose metabolism